Regulated operon: bglC
Organism: Bacillus subtilis 168
Source: DBTBS 4.1

Genes
Genes Synonyms Direction Genome position Function COG ID
bglC gluB, eglS + 370259..371692 COG2723G

Operon evidence: Genome analysis
Reference:

Promoters

Binding factor Regulation Location Absolute position Binding seq.(cis-element) Experimental evidence
SigA Promoter -49:+18 1940523..1940589 AGAAATTAGGTTGATAGACAATCATGAGAAAGATTTTTACAATGAGTTCGTGCTCATAAGAAGTGTA Robson LM, et al. (1987): S1

Terminator

Terminator sequence Absolute position Position from stop codon Free energy [kcal/mol] Downstream of
TTTGGCGGACATCAGTAACGATGTCCGTTTTTATCATCTAAT
     >>>>>>>>      <<<<<<<<
1942141..1942162
1570449..1570470
-14.5
bglC
